Quinethazone Action Pathway (SMP0123030, PW124374)

Organism: Homo sapiens
Category: Metabolite Pathway / Drug Action

Summary:
Quinethazone is an oral thiazide-like diuretic drug that acts in the kidney, specifically in the distal convoluted tubule of the nephron. It is used in the treatment of hypertension. In the distal convoluted tubule (DCT), the regulation of ions such as sodium, potassium, calcium, chloride, and magnesium occurs. In epithelial cells of the DCT, the basolateral membrane consists of the Na+/K+ ATPase, which pumps Na+ into the interstitium-blood area and K+ into the epithelial cell; the Na+/Ca2+ exchanger, which pumps Na+ into the cell and Ca2+ into the interstitium-blood; and the chloride transporter which transports chloride into the interstitium-blood. The apical membrane contains a calcium channel that transports calcium from the lumen into the epithelial cell, a potassium channel that transports K+ out of the epithelial cell, and a Na+/Cl- cotransporter which transports Na+ and Cl- into the epithelial cell. Quinethazone targets this Na+/Cl- cotransporter. Quinethazone is transported from the blood into the epithelial cells. In the cell, it has access to the Na+/Cl- transporter and inhibits it preventing Na+ and Cl- reabsorption. The inhibition of Na+ reabsorption results in a low cytosolic concentration of Na+ and increases the solute concentration of the lumen. This decreases the lumen-epithelial cell concentration gradient and as a result, less water would be reabsorbed from the urine. This effect is valued in conditions such as hypertension because it allows more water to be excreted in the urine rather than be absorbed in the blood which increases blood volume. Since less Na+ is available for the Na+/K+ ATPase function, K+ accumulates in the cell and the ATP-sensitive inward rectifier potassium channel(IKATP) transports this excess K+ into the lumen, thus increasing K+ excretion. Side effects such as nausea, dizziness, hypokalemia, and dry mouth can occur from taking Quinethazone. This drug is administered as an oral tablet.

Proteins:
Aquaporin-2 (AQP2, P41181); Transient receptor potential cation channel subfamily V member 5 (TRPV5, Q9NQA5); ATP-binding cassette sub-family C member 8 (ABCC8, Q09428); ATP-sensitive inward rectifier potassium channel 8 (KCNJ8, Q15842); ATP-sensitive inward rectifier potassium channel 11 (KCNJ11, Q14654); ATP-binding cassette sub-family C member 9 (ABCC9, O60706); Sodium/calcium exchanger 3 (SLC8A3, P57103); Chloride channel protein ClC-Ka (CLCNKA, P51800); Sodium/potassium-transporting ATPase subunit alpha-1 (ATP1A1, P05023); Sodium/potassium-transporting ATPase subunit alpha-2 (ATP1A2, P50993); Sodium/potassium-transporting ATPase subunit alpha-3 (ATP1A3, P13637); Sodium/potassium-transporting ATPase subunit alpha-4 (ATP1A4, Q13733); Sodium/potassium-transporting ATPase subunit beta-1 (ATP1B1, P05026); Sodium/potassium-transporting ATPase subunit beta-2 (ATP1B2, P14415); Sodium/potassium-transporting ATPase subunit beta-3 (ATP1B3, P54709); Sodium/potassium-transporting ATPase subunit gamma (FXYD2, P54710); ATPase, (Na+)/K+ transporting, beta 4 polypeptide; Transporter

Genes in the diagram:
SLC12A3

Compounds and other labels in the diagram:
Calcium; Chloride ion; Potassium; Quinethazone; Sodium; Water

References:
PMID 9048343, PMID 15509592, PMID 16120822, PMID 18768590, PMID 10945469, PMID 11549322, PMID 21671119, PMID 16554811, PMID 7716548, PMID 8595887, PMID 9573340, PMID 20558321, PMID 7502040